# Evoxanthidine
KEGG compound C10668

Properties
  Formula: C15H11NO4
  Exact mass: 269.0688
  Mol weight: 269.2521

Classification
  Phytochemical compounds > Alkaloids > Alkaloids derived from tryptophan and anthranilic acid > Acridone alkaloids

Cross-references
  CAS: 668-35-9
  PubChem: 12851
  ChEBI: 4951
  KNApSAcK: C00002157
  3DMET: B04044
  NIKKAJI: J12.477J
